NAT10 as ac4C writer in diseases
Mechanisms of NAT10 as ac4C writer in diseases. Lihua Xie, et al. Mol Ther Nucleic Acids. 2023 Jun 13;32:359-368. PMC10148080, F4

The mechanism of NAT10 in hematological malignanciesIn AML, NAT10 influences the cell cycle by increasing the expression of p16 and p21 through cyclins like CDK2, CDK4, cyclin D1, and cyclin E; NAT10 causes endoplasmic reticulum stress, activates Bim and PUMA, interferes the Bax/Bcl-2-caspase-3/9 pathway, and promotes apoptosis. In MM, NAT10 influences CEP170 mRNA ac4C to enhance proliferation, and stimulates the PI3K-AKT-Bcl-xl-Bax pathway to alter the cell cycle.

Possible Homo sapiens genes, matched automatically to the figure's text: NAT10, CDK2, CCND1, CDK4, CEP170, BAX
